PpGpp biosynthesis in Vibrio vulnificus (strain CMCP6)

Class: Purine metabolism

Sub-pathway: ppGpp from GTP
Step 2 of 2: Guanosine-5'-triphosphate,3'-diphosphate pyrophosphatase, gene gppA (VV1_0940), UniProt Q8DDN5, EC 3.6.1.40
  guanosine 3'-diphosphate 5'-triphosphate + H2O = guanosine 3',5'-bis(diphosphate) + phosphate + H(+) [RHEA:13073]
  Evidence for the pathway: by sequence model
